Target: PHF6
Organism: Homo sapiens
Identifier: Q8IWS0
Protein name: PHD finger protein 6

Regulation collected from pathway and interaction resources:
- ATM (Serine-protein kinase ATM) acts on PHF6 [SPIKE; PMID 17525332]
- Signalling regulators without a cited paper, each acts on PHF6: CDK2 [HPRD, PhosphoSite, iPTMnet, phosphoELM]
- AR (Androgen receptor) regulates transcription of PHF6 [HTRIdb; PMID 20610535]
- FOXP3 (Forkhead box protein P3) regulates transcription of PHF6 [HTRIdb; PMID 20554955]
- Phosphorylation at Ser154 by CDK2 [HPRD, PhosphoSite, phosphoELM]
- Phosphorylation at Ser155 by CDK2 [HPRD, PhosphoSite, phosphoELM]
- Binding partners, no direction known: RBBP4 [HINT, Lit-BM-17; PMID 25601084, 22720776]

Intercellular roles and location: intracellular, transmembrane
SIGNOR pathways: Acute Myeloid Leukemia